2,5-Di(hydroxymethyl)furan (cpd23007) in ModelSEED biochemistry

formula C6H8O3, charge 0, mass 128.0; SMILES OCc1ccc(CO)o1; InChIKey DSLRVRBSNLHVBH-UHFFFAOYSA-N

Synonyms: 2,5-Bis(hydroxymethyl)furan; 2,5-Furandimethanol; 2,5-bis-hydroxymethylfuran; 2,5-furandimethanol; 5-(hydroxymethyl)-furfuryl alcohol; 5-Hydroxymethylfurfuryl alcohol; [5-(hydroxymethyl)furan-2-yl]methanol

KEGG C20443; MetaCyc CPD-11573

Formed in:
- NADH + H+ + HMF <=> NAD + 2,5-Di(hydroxymethyl)furan (rxn21092)
- NADPH + H+ + HMF <=> NADP + 2,5-Di(hydroxymethyl)furan (rxn21093)
Consumed in:
- O2 + 2,5-Di(hydroxymethyl)furan => H2O2 + HMF (rxn43278)